Text mining of the figure suggests these Homo sapiens genes: DGKA, CD28, LCK, FYN, CDC42

Caption: Divergent signalling pathways downstream to SAP The SAP-NCK-1/CDC42-WASp pathway controls DGKα activity and DAG cellular metabolism. This pathway tunes IL-2 and RICD responses in T cells. Other SAP interactors such as Lck and Fyn are crucial regulators of RICD onset.
Paper: Wiskott-Aldrich syndrome protein interacts and inhibits diacylglycerol kinase alpha promoting IL-2 induction. Suresh Velnati, et al. Front Immunol. 2023;14:1043603. PMC10149931, F9
Pathway figure: Wiskott-Aldrich syndrome protein interacts and inhibits diacylglycerol kinase alpha promoting IL-2 induction
